Organism: Homo sapiens

Regulation collected from pathway and interaction resources:
- MPDZ (Multiple PDZ domain protein) acts on [this gene product] [Cellinker, HPRD, Wang; PMID 12403818]
- TJP1 (Tight junction protein 1) acts on [this gene product] [Cellinker, HPRD, Wang; PMID 10601346]
- TJP2 (Tight junction protein 2) acts on [this gene product] [Cellinker, Wang; PMID 10601346]
- TJP3 (Tight junction protein ZO-3) acts on [this gene product] [Cellinker, Wang; PMID 10601346]
- AR (Androgen receptor) regulates transcription of [this gene product] [HTRIdb; PMID 20610535]
- ERG (Transcriptional regulator ERG) induces transcription of [this gene product] [ExTRI, GOA, NTNU.Curated, SIGNOR; PMID 22235125]
- FOXO1 (Forkhead box protein O1) induces transcription of [this gene product] [Pavlidis2021, TFactS; PMID 18604199]
- NFKB1 complex represses transcription of [this gene product] [ExTRI, NTNU.Curated; PMID 22138107]
- NFKB1+NFKB2 complex represses transcription of [this gene product] [ExTRI, NTNU.Curated; PMID 22138107]
- NFKB1+REL complex represses transcription of [this gene product] [ExTRI, NTNU.Curated; PMID 22138107]
- NFKB1+RELA complex represses transcription of [this gene product] [ExTRI, NTNU.Curated; PMID 22138107]
- NFKB1+RELB complex represses transcription of [this gene product] [ExTRI, NTNU.Curated; PMID 22138107]
- NFKB2 complex represses transcription of [this gene product] [ExTRI, NTNU.Curated; PMID 22138107]
- NFKB2+REL complex represses transcription of [this gene product] [ExTRI, NTNU.Curated; PMID 22138107]
- NFKB2+RELA complex represses transcription of [this gene product] [ExTRI, NTNU.Curated; PMID 22138107]
- NFKB2+RELB complex represses transcription of [this gene product] [ExTRI, NTNU.Curated; PMID 22138107]
- NR3C1 (Glucocorticoid receptor) induces transcription of [this gene product] [ExTRI, GEREDB, NTNU.Curated; PMID 18501346]
- REL complex represses transcription of [this gene product] [ExTRI, NTNU.Curated; PMID 22138107]
- RELA complex represses transcription of [this gene product] [ExTRI, NTNU.Curated; PMID 22138107]
- RELA (Transcription factor p65) represses transcription of [this gene product] [ExTRI, NTNU.Curated; PMID 22138107]
- RELA+RELB complex represses transcription of [this gene product] [ExTRI, NTNU.Curated; PMID 22138107]
- RELB complex represses transcription of [this gene product] [ExTRI, NTNU.Curated; PMID 22138107]
- REL+RELA complex represses transcription of [this gene product] [ExTRI, NTNU.Curated; PMID 22138107]
- REL+RELB complex represses transcription of [this gene product] [ExTRI, NTNU.Curated; PMID 22138107]
- RUNX1 (Runt-related transcription factor 1) induces transcription of [this gene product] [Pavlidis2021; PMID 25452107]
- SOX18 (Transcription factor SOX-18) induces transcription of [this gene product] [ExTRI, GEREDB, NTNU.Curated; PMID 18065521]
- Transcription factors without a cited paper, each regulates transcription of [this gene product]: E2F1 [PAZAR, RegNetwork, TRED, DoRothEA confidence A]
- hsa-miR-224-5p targets the mRNA of [this gene product] [miRTarBase; PMID 38743384]
- Binding partners, no direction known: CLDN3 [CellCall, HPRD, Wang; PMID 12909588]

Intercellular roles and location: adhesion, cell adhesion, intracellular, ligand, plasma membrane, receptor, tight junction, transmembrane

Target: CLDN5
Identifier: O00501
Protein name: Claudin-5